Schematic summary of the molecular pathways of F
Oral Bacteria and Intestinal Dysbiosis in Colorectal Cancer. Ioannis Koliarakis, et al. Int J Mol Sci. 2019 Sep;20(17):4146. PMC6747549, Figure 1

Schematic summary of the molecular pathways of F. nucleatum in CRC tumorigenesis. F. nucleatum mediates its oncogenic properties through three major components: the Fap2, and FadA molecules along with the LPS. LPS can interact with TLRs (namely TLR2 or TLR4), activating the MyD88 and NF-κΒ pathway. This interaction leads to reduced caspase activity and increased autophagy, resulting in reduced apoptosis. Furthermore, FadA binds to E-cadherin, causing dephosphorylation and activation of β-catenin. NF-κΒ and β-catenin alter the gene expression, increasing the synthesis of pro-inflammatory cytokines (IL-1β, IL-6, IL-8, IL-18, TNF-α) and upregulating oncogenic pathways of Cmyc/CyclinD and miR-21. The pro-inflammatory state is further enhanced by the binding of Fap2 to Gal-GalNAc. Additionally, the interaction of LPS with the TIGIT receptor of NK and T cells leads to suppression of anti-tumor immunity. Eventually, these events create inflammation which impairs DNA, promotes cell proliferation and results in CRC tumorigenesis. CRC: colorectal cancer; Gal-GalNAc: D-galactose-β(1–3)-N-acetyl-D-galactosamine; IL: interleukin, LPS: lipopolysaccharide; miR: microRNA: NF-κΒ: nuclear factor kappa-beta; NK: natural-killer; TIGIT: T-cell immunoglobulin and immunoreceptor tyrosine-based inhibitory motif domain; TLR: toll-like receptor; TNF-α: tumor necrosis factor-alpha. Upward red arrows: enhancement/stimulation; Downward red arrows: reduction.

Possible Homo sapiens genes, matched automatically to the figure's text: TIGIT, CDH1, CTNNB1, MYD88, IL1B
